# Patent ductus arteriosus
Organism: Homo sapiens
Source: DisGeNet, disease

Members (6):
- AGTR1, NPPA, PRDM6, PTGIS, TFAP2B, TRAF1